iAF1260: Glyoxylate Metabolism
Organism: Escherichia coli str. K-12 substr. MG1655
4 reactions and 4 genes.

- 2 Glyoxylate + H+ → 2-Hydroxy-3-oxopropanoate + CO2 in the cytosol. Glyoxalate carboligase (EC 4.1.1.47), encoded by gcl [b0507].
- ATP + (R)-Glycerate → 3-Phospho-D-glycerate + ADP + H+ in the cytosol. Glycerate kinase (EC 2.7.1.31), encoded by glxK [b0514].
- Glyoxylate + H+ + NADH → Glycolate + NAD+ in the cytosol. Glycolate dehydrogenase (NAD) (EC 1.1.1.79, 1.1.1.26, 1.1.1.29), encoded by ghrB [b3553] or ghrA [b1033].
- Glyoxylate + H+ + NADPH → Glycolate + NADP+ in the cytosol. Glycolate dehydrogenase (NADP) (EC 1.1.1.79), encoded by ghrB [b3553] or ghrA [b1033].